molinate sulfoxide
Homo sapiens, Comparative Toxicogenomics Database, MeSH C553160

Interactions in context:
- molinate sulfoxide inhibits the reaction [ALDH2 protein results in increased metabolism of propionaldehyde] (PMID 20954713)
